15(S)-HETE (cpd02890) in ModelSEED biochemistry

formula C20H31O3, charge -1, mass 319.0; SMILES CCCCC[C@H](O)/C=C/C=C\C/C=C\C/C=C\CCCC(=O)[O-]; InChIKey JSFATNQSLKRBCI-VAEKSGALSA-M

Synonyms: (15S)-hydroxyarachidonate; (15S)-hydroxyeicosapentaenoate; (15S)-hydroxyicosapentaenoate; (15S)-15-Hydroxy-5,8,11-cis-13-trans-eicosatetraenoate; (15S)-15-Hydroxy-5,8,11-cis-13-trans-icosatetraenoate; (15S)-15-hydroxy-5,8,11-cis-13-trans-eicosatetraenoate; (15S)-15-hydroxy-5,8,11-cis-13-trans-icosatetraenoate; (15S)-hydroxy-(5Z,8Z,11Z,13E)-eicosatetraenoate

KEGG C04742; MetaCyc CPD-1913, CPD66-55; ChEBI 57409

Formed in:
- 2 GSH + 15(S)-HPETE => H2O + Oxidized glutathione + 15(S)-HETE (rxn04841, EC 1.11.1.9)
- O2 + Arachidonate + Donor-H2 <=> H2O + 15(S)-HETE + Acceptor (rxn41973)
- 2 H+ + 15(S)-HPETE + Donor-H2 <=> H2O + 15(S)-HETE + Sulfur-Acceptors (rxn52704)
- H2O + 2-[(15S)-hydroxy-(5Z,8Z,11Z,13E)-eicosatetraenoyl]-sn-glycero-3-phosphocholine => H+ + Glycerophosphocholine + 15(S)-HETE (rxn53551)
Consumed in:
- NAD + 15(S)-HETE <=> NADH + H+ + 15-OxoETE (rxn03112, EC 1.1.1.232)
- NADP + 15(S)-HETE <=> NADPH + H+ + 15-OxoETE (rxn03113, EC 1.1.1.232)
- 15(S)-HETE + NAD-P-OR-NOP <=> H+ + 15-OxoETE + NADH-P-OR-NOP (rxn16870, EC 1.1.1.232)
- O2 + 15(S)-HETE => LXB4 (rxn40833)
- O2 + 15(S)-HETE => LXA4 (rxn44262)
- O2 + 15(S)-HETE => (5S)-hydroperoxy-(15S)-hydroxy-(6E,8Z,11Z,13E)-eicosatetraenoate (rxn52659)
- H2O + 15(S)-HETE => 2 GSH + 15(S)-HPETE (rxn59903)
- O2 + 15(S)-HETE + Donor-H2 <=> H2O + Acceptor + 8,15-diHETE (rxn60721)